Sucralose (cpd09058) in ModelSEED biochemistry

formula C12H19Cl3O8, charge 0, mass 396.0; SMILES OC[C@H]1O[C@H](O[C@]2(CCl)O[C@H](CCl)[C@@H](O)[C@@H]2O)[C@H](O)[C@@H](O)[C@H]1Cl; InChIKey BAQAVOSOZGMPRM-QBMZZYIRSA-N

KEGG C12285; MetaCyc CPD-5582

Formed in:
- H2O [inside] + ATP [inside] + Sucralose [outside] => ADP [inside] + Phosphate [inside] + H+ [inside] + Sucralose [inside] (rxn18558, EC 3.6.3.18)
- Sucralose [outside] <=> Sucralose [inside] (rxn29419)
- H+ [outside] + Sucralose [outside] <=> H+ [inside] + Sucralose [inside] (rxn29588)